Category: Long Sleeper Syndrome
Organism: Homo sapiens
Source: DisGeNet, disease

Members (7):
BHLHE41, CHRNA4, CHRNB2, HTR7, IL1B, POMC, SLC6A3